Sucrose (cpd00076) in ModelSEED biochemistry

formula C12H22O11, charge 0, mass 342.0; SMILES OC[C@H]1O[C@@](CO)(O[C@H]2O[C@H](CO)[C@@H](O)[C@H](O)[C@H]2O)[C@@H](O)[C@@H]1O; InChIKey CZMRCDWAGMRECN-UGDNZRGBSA-N

Synonyms: 1-alpha-D-Glucopyranosyl-2-beta-D-fructofuranoside; Cane sugar; Glc(alpha1->2beta)Fru; Neohancoside D; Reiniose; SUCR; Saccharose; Sacharose

KEGG C00089, G00370; MetaCyc SUCROSE; ChEBI 17992; BiGG sucr

Formed in:
- 2 Melitose <=> Sucrose + 1F-alpha-D-Galactosylraffinose (rxn00031, EC 2.4.1.166)
- H2O + 6-Phosphosucrose => Phosphate + Sucrose (rxn00578, EC 3.1.3.24)
- UDP-glucose + D-Fructose <=> UDP + H+ + Sucrose (rxn00579, EC 2.4.1.13)
- H2O + Melitose <=> Sucrose + Galactose (rxn00818, EC 3.2.1.22)
- D-Fructose => Sucrose (rxn06050, EC 2.4.1.125, 2.4.1.4)
- D-Glucose => Sucrose (rxn06618, EC 2.4.1.9)
- D-Fructose + NDP-glucose <=> Sucrose + NDP (rxn07221, EC 2.4.1.13)
- Sucrose [inside] <=> Sucrose [outside] (rxn09275)
- H+ [outside] + Sucrose [outside] <=> H+ [inside] + Sucrose [inside] (rxn09658)
- 2 Melitose <=> Sucrose + 3F-alpha-D-Galactosylraffinose (rxn13958, EC 2.4.1.166)
- 2 Melitose <=> Sucrose + Lychnose (rxn14145)
- H2O + Melitose <=> Sucrose + beta D-Galactose (rxn15140, EC 3.2.1.22)
- H2O + Melitose <=> Sucrose + alpha-D-Galactose (rxn15141, EC 3.2.1.-, 3.2.1.22)
- beta-D-Glucose => Sucrose (rxn15452, EC 2.4.1.10, 2.4.1.9)
- alpha-D-Glucose => Sucrose (rxn15453, EC 2.4.1.9)
- H2O [inside] + ATP [inside] + Sucrose [outside] => ADP [inside] + Phosphate [inside] + H+ [inside] + Sucrose [inside] (rxn18575, EC 3.6.3.18)
- 2 Melitose <=> Sucrose + lychnose (rxn21869, EC 2.4.1.166)
- Melitose + lychnose <=> Sucrose + stellariose (rxn21870)
- 2 Melitose <=> Sucrose + mediose (rxn21871)
- H2O + Levan <=> Sucrose + D-Fructose (rxn22629, EC 3.2.1.-)
- 2 1F-beta-D-Fructosylsucrose <=> Sucrose + Inulin (rxn23732, EC 2.4.1.100)
- H2O + 1F-beta-D-Fructosylsucrose => Sucrose + D-Fructose (rxn23749, EC 3.2.1.80)
- D-Fructose + NDP-glucoses <=> Sucrose + Nucleoside-Diphosphates (rxn24137, EC 2.4.1.13)
- 2 Melitose <=> Sucrose + Stachyose (rxn24753, EC 2.4.1.-)
- UDP-GLUCOSE + beta-D-Fructose <=> UDP + H+ + Sucrose (rxn27256, EC 2.4.1.13)
- H2O + 1F-beta-D-Fructosylsucrose => Sucrose + beta-D-Fructose (rxn37232, EC 3.2.1.80)
- ADPglucose + beta-D-Fructose <=> ADP + H+ + Sucrose (rxn37263, EC 2.4.1.13)
- ADPglucose + beta-D-fructopyranose <=> ADP + H+ + Sucrose (rxn37264, EC 2.4.1.13)
- CDP-glucose + beta-D-Fructose <=> H+ + Sucrose + CDP (rxn37265, EC 2.4.1.13)
- UDP-glucose + beta-D-Fructose <=> UDP + H+ + Sucrose (rxn37266, EC 2.4.1.13)
- GDP-glucose + beta-D-Fructose <=> GDP + H+ + Sucrose (rxn37267, EC 2.4.1.13)
- CDP-glucose + beta-D-fructopyranose <=> H+ + Sucrose + CDP (rxn37268, EC 2.4.1.13)
- UDP-glucose + beta-D-fructopyranose <=> UDP + H+ + Sucrose (rxn37269, EC 2.4.1.13)
- GDP-glucose + beta-D-fructopyranose <=> GDP + H+ + Sucrose (rxn37270, EC 2.4.1.13)
- D-Glucose + (Fru)1(*)2 <=> Sucrose (rxn39601)
- 2 Melitose <=> Sucrose + (Fruf)1(Gal)2(Glc)1 (rxn39616)
- 2 1F-beta-D-Fructosylsucrose <=> Sucrose + 6G-di-beta-D-fructofuranosylsucrose (rxn40700, EC 2.4.1.243)
- Glucose => Sucrose (rxn41916, EC 2.4.1.9)
Consumed in:
- 2 Sucrose <=> D-Glucose + 1F-beta-D-Fructosylsucrose (rxn00012, EC 2.4.1.99)
- H2O + Sucrose => D-Glucose + D-Fructose (rxn00575, EC 3.2.1.10, 3.2.1.20)
- Phosphate + Sucrose <=> D-Fructose + Glucose-1-phosphate (rxn00577, EC 2.4.1.7)
- FAD + Sucrose <=> FADH2 + 3-Ketosucrose (rxn00580, EC 1.1.99.13)
- UDP-galactose + Sucrose <=> UDP + H+ + Planteose (rxn00581, EC 2.4.1.167)
- Sucrose <=> Palatinose (rxn00582, EC 5.4.99.11)
- Sucrose + Galactinol <=> L-Inositol + Melitose (rxn01738, EC 2.4.1.82)
- Phosphoenolpyruvate [inside] + Sucrose [outside] <=> Pyruvate [inside] + 6-Phosphosucrose [inside] (rxn05655)
- Sucrose + A <=> 3-Ketosucrose + AH2 (rxn05898, EC 1.1.99.13)
- Sucrose + Protein N-pros-phosphohistidine <=> 6-Phosphosucrose + Protein histidine (rxn05899, EC 2.7.1.69)
- Sucrose [inside] + SacP-EIIBC-phosphate [outside] <=> 6-Phosphosucrose [outside] + SacP-EIIBC [outside] (rxn11181)
- ADP + H+ + Sucrose <=> D-Fructose + ADPglucose (rxn14104, EC 2.4.1.13)
- 2 Sucrose <=> beta-D-Glucose + 1F-beta-D-Fructosylsucrose (rxn15003, EC 2.4.1.99)
- 2 Sucrose <=> 1F-beta-D-Fructosylsucrose + alpha-D-Glucose (rxn15004, EC 2.4.1.99)
- H2O + Sucrose => D-Fructose + beta-D-Glucose (rxn15067, EC 3.2.1.10, 3.2.1.20)
- H2O + Sucrose => D-Fructose + alpha-D-Glucose (rxn15068, EC 3.2.1.10, 3.2.1.20)
- H2O + Sucrose => alpha-D-Glucose + beta-D-Fructose (rxn15069, EC 3.2.1.20, 3.2.1.26)
- Sucrose <=> D-Fructose + Amylose (rxn15565, EC 2.4.1.4)
- Sucrose <=> D-Fructose + Dextran (rxn15569, EC 2.4.1.125, 2.4.1.5)
- Sucrose + Alpha-D-Glucans <=> Alternans (rxn17518, EC 2.4.1.140)
- Sucrose + Acceptor <=> 3-Ketosucrose + Donor-H2 (rxn19816, EC 1.1.99.13)
- Sucrose + Levan n <=> beta-D-Glucose + 6,6-kestotetraose (rxn20032, EC 2.4.1.10)
- 2 Sucrose <=> beta-D-Glucose + Levan n (rxn23736, EC 2.4.1.10)
- Sucrose + 1F-beta-D-Fructosylsucrose <=> beta-D-Glucose + 1,6-kestotetraose (rxn23739, EC 2.4.1.10)
- UDP-galactose + Sucrose <=> UDP + H+ + alpha-D-Gal-(1->3)-alpha-D-Gal-(1->2)-beta-D-Fru (rxn25943, EC 2.4.1.-)
- 2 Sucrose <=> beta-D-Glucose + Inulin (rxn27253, EC 2.4.1.99)
- Phosphate + Sucrose <=> Glucose-1-phosphate + beta-D-Fructose (rxn27255, EC 2.4.1.7)
- H+ [inside] + Sucrose [inside] + Protein-3-phospho-L-histidines [outside] <=> 6-Phosphosucrose [outside] + Protein-Histidines [outside] (rxn27257, EC 2.7.1.69)
- Sucrose <=> Sucrose_biomass (rxn31109)
- 0.146 Sucrose + 0.111 D-Fructose + 0.067 D-Ribose + 0.055 Galactose + 0.055 D-Mannose + 0.086 UDPgalacturonate + 0.278 alpha-D-Glucose + 2.33 Hemicellulose <=> Carbohydrates (rxn31587)
- Sucrose <=> C00089_biomass (rxn31619)
- H2O + Sucrose => beta-D-Glucose + beta-D-Fructose (rxn34784)
- Sucrose + Protein N-pros-phosphohistidine <=> Protein histidine + Sucrose 6-phosphate (rxn39272)
- Sucrose <=> D-Glucose + (Fru)1(*)2 (rxn39597)
- 2 Sucrose <=> D-Glucose + (Fruf)2(Glc)1 (rxn39614)
- ATP + Sucrose <=> ADP + H+ + alpha-D-glucopyranosyl-(1&harr,2)-beta-D-fructofuranoside 6-phosphate (rxn41029)
- 2 Sucrose <=> D-Glucose + Levan n (rxn41063, EC 2.4.1.10)
- H2O + Sucrose => D-Glucose + beta-D-Fructose (rxn41127, EC 3.2.1.26, 3.2.1.48)
- H+ [inside] + Sucrose [outside] + PTSH-PHOSPHORYLATED [inside] <=> Protein-Histidines [inside] + alpha-D-glucopyranosyl-(1&harr,2)-beta-D-fructofuranoside 6-phosphate [inside] (rxn43742, EC 2.7.1.211)
- Sucrose + UDP-D-galactopyranose <=> UDP + H+ + Planteose (rxn46059, EC 2.4.1.167)
- Sucrose + Levan n <=> D-Glucose + 6,6-kestotetraose (rxn47054)
- Sucrose + 1F-beta-D-Fructosylsucrose <=> D-Glucose + 1,6-kestotetraose (rxn47450)
- Sucrose + UDP-D-galactopyranose <=> UDP + H+ + alpha-D-Gal-(1->3)-alpha-D-Gal-(1->2)-beta-D-Fru (rxn48264)
- Sucrose + [6)-beta-D-fructofuranosyl-(2->](n) alpha-D-glucopyranoside <=> D-Glucose + [6)-beta-D-fructofuranosyl-(2->](n+1) alpha-D-glucopyranoside (rxn48849)
- Sucrose + Sulfur-Acceptors <=> 2 H+ + 3-Ketosucrose + Donor-H2 (rxn49079)
- Sucrose <=> trehalulose (rxn50120)
- Sucrose [inside] + N(pros)-phospho-L-histidyl-[protein] [outside] <=> Sucrose 6-phosphate [inside] + L-histidyl-[protein] [inside] (rxn52772)
- Sucrose + Dextran <=> D-Fructose + (1->3)-alpha-D-glucosyl-[(1->6)-alpha-D-glucosyl](n) (rxn54205)
- Sucrose + [(1->3)-alpha-D-glucosyl](n) <=> D-Fructose + [(1->3)-alpha-D-glucosyl](n+1) (rxn54609)
- Sucrose + Decanoyl-CoA <=> CoA + sucrose mono-4-decanoate (rxn57264)
- Sucrose + Alpha-D-Glucans <=> D-Fructose + Alternans (rxn57351)
- Sucrose + Maltose <=> D-Fructose + Amylotriose (rxn57931)
- Sucrose + Lauroyl-CoA <=> CoA + sucrose mono-4-lauroate (rxn58974)
- Sucrose + Isovaleryl-CoA <=> CoA + sucrose mono-4-isovalerate (rxn59408)
- Sucrose + Brachiose <=> D-Fructose + Isomaltosaccharide (rxn59541)
- Sucrose + 1-6-alpha-D-glucan <=> D-Fructose + a (1->6)-alpha-D-glucan with an alpha-(1->2)-branch (rxn59557)
- Sucrose + Isobutyryl-CoA <=> CoA + sucrose mono-4-isobutanoate (rxn59606)
- Sucrose + Brachiose <=> D-Fructose + alpha-D-glucopyranosyl-(1->4)-[alpha-D-glucopyranosyl-(1->6)]-D-glucose (rxn59705)
- Sucrose + 2-Methylbutyryl-CoA <=> CoA + sucrose mono-4-(2-methyl)butanoate (rxn60214)
- Sucrose <=> D-Fructose + reuteran (rxn60306)
- Sucrose + 2 Cytochromes-C-Oxidized <=> 2 H+ + 3-Ketosucrose + 2 Cytochromes-C-Reduced (rxn60384)
- Sucrose + 1-6-alpha-D-glucan <=> D-Fructose + a (1->6)-alpha-glucan containing a (1->3)-alpha-D-glucose branch (rxn60417)
- Sucrose + Maltose <=> D-Fructose + Panose (rxn60467)
- Sucrose + 1-6-alpha-D-glucan <=> D-Fructose + 1-6-alpha-D-glucan (rxn60825)
- Sucrose + 1-4-alpha-D-Glucan <=> D-Fructose + 1-4-alpha-D-Glucan (rxn60826)
- Sucrose + 1-3-alpha-D-Glucans <=> D-Fructose + 1-3-alpha-D-Glucans (rxn60827)
- Sucrose + Levan <=> D-Glucose + Levan (rxn60830)
- Sucrose + Inulin <=> D-Glucose + Inulin (rxn60831)